Pathway figure: Fanconi Anemia
Paper: Fanconi Anemia. Allison M Green, et al. Hematol Oncol Clin North Am. ;23(2):193-214. PMC5912671, F1
Text mining of the figure suggests these Homo sapiens genes: BLM, RAD51, BRCA1
Text mining of the figure suggests these Mus musculus genes: Blm, Rad51, Brca1

Caption: The FA pathway is composed of at least 13 genes. Each of these genes, when biallelically mutated, causes FA. The encoded proteins can be subdivided within the FA pathway into three groups: proteins that make up the core complex, the FANCD2 and FANCI proteins which compose the ID complex, and three downstream effector proteins: FANCD1/BRCA2, FANCJ/BRIP1/BACH1, and FANCN/PALB2. Following treatment with DNA crosslinking agents or during S phase of the cell cycle, FANCD2 and FANCI become monoubiquitylated. An intact core complex is required for these modifications which result in the translocation of the two proteins to chromatin within cells. Within chromatin, FANCD2 and FANCI colocalize with DNA repair proteins including the downstream effector FA proteins at sites of DNA damage in nuclear foci. FA proteins are in blue.
